OR8K1 (olfactory receptor, family 8, subfamily K, member 1)
Signalling relations curated in SPIKE. Organism: Homo sapiens.

Member of: Olfactory receptors-F8 (family)